Organism: Shewanella putrefaciens (strain CN-32 / ATCC BAA-453)

Sub-pathway: 2-hydroxy-3-oxobutyl phosphate from D-ribulose 5-phosphate
Step 1 of 1: 3,4-dihydroxy-2-butanone 4-phosphate synthase, gene ribB (Sputcn32_0134), UniProt A4Y1N7, EC 4.1.99.12
  D-ribulose 5-phosphate = (2S)-2-hydroxy-3-oxobutyl phosphate + formate + H(+) [RHEA:18457]
  Cofactors: Mg(2+), Mn(2+)
  Evidence for the pathway: by sequence model

Sub-pathway: 5-amino-6-(D-ribitylamino)uracil from GTP
Step 1 of 4: GTP cyclohydrolase-2, gene ribA (Sputcn32_1543), UniProt A4Y5N5, EC 3.5.4.25
  GTP + 4 H2O = 2,5-diamino-6-hydroxy-4-(5-phosphoribosylamino)-pyrimidine + formate + 2 phosphate + 3 H(+) [RHEA:23704]
  Cofactors: Zn(2+)
  Function: Catalyzes the conversion of GTP to 2,5-diamino-6-ribosylamino-4(3H)-pyrimidinone 5'-phosphate (DARP), formate and pyrophosphate.
  Evidence for the pathway: by sequence model

Sub-pathway: riboflavin from 2-hydroxy-3-oxobutyl phosphate and 5-amino-6-(D-ribitylamino)uracil
Step 1 of 2: 6,7-dimethyl-8-ribityllumazine synthase, gene ribH (Sputcn32_2775), UniProt A4Y961, EC 2.5.1.78
  (2S)-2-hydroxy-3-oxobutyl phosphate + 5-amino-6-(D-ribitylamino)uracil = 6,7-dimethyl-8-(1-D-ribityl)lumazine + phosphate + 2 H2O + H(+) [RHEA:26152]
  Function: Catalyzes the formation of 6,7-dimethyl-8-ribityllumazine by condensation of 5-amino-6-(D-ribitylamino)uracil with 3,4-dihydroxy-2-butanone 4-phosphate. This is the penultimate step in the biosynthesis of riboflavin.
  Evidence for the pathway: by sequence model

Pathway: riboflavin biosynthesis (cofactor biosynthesis) in Shewanella putrefaciens (strain CN-32 / ATCC BAA-453).
